(R)-3-hydroxy-cis-myristol-7-eoyl-[acyl-carrier protein] (cpd15368) in ModelSEED biochemistry

formula C25H45N2O9PRS, charge -1, mass 581.0

BiGG 3hcmrs7eACP

Formed in:
- NADPH + H+ + 3-oxo-cis-myristol-7-eoyl-[acyl-carrier protein] <=> NADP + (R)-3-hydroxy-cis-myristol-7-eoyl-[acyl-carrier protein] (rxn07989, EC 1.1.1.100)
Consumed in:
- (R)-3-hydroxy-cis-myristol-7-eoyl-[acyl-carrier protein] <=> H2O + trans-3-cis-7-myristoleoyl-[acyl-carrier protein] (rxn07977, EC 4.2.1.61)
- CoA + H+ + (R)-3-hydroxy-cis-myristol-7-eoyl-[acyl-carrier protein] <=> ACP + (R)-3-hydroxy-cis-myristol-7-eoyl-CoA (rxn12756)